MNXR207050: reaction in the MetaNetX namespace

Reaction: PMF (MNXM01) [side 1] + Tyrosyl-Arginyl-Glutamate (MNXM1560792) [side 1] = PMF (MNXM01) [side 2] + Tyrosyl-Arginyl-Glutamate (MNXM1560792) [side 2]
Mass and charge balanced. Transport between compartments.
Compounds:
- PMF (MNXM01; mnx:PMF), H, charge 1, SMILES [H+]
- Tyrosyl-Arginyl-Glutamate (MNXM1560792; vmhM:tyrargglu), C20H30N6O7, charge 0, SMILES [H]/N=C(\N)NCCCC(N=C(O)C(N)CC1=CC=C(O)C=C1)C(O)=NC(CCC(=O)O)C(=O)O

The same reaction in each source database:
- VMH TYRARGGLUt: h [extracellular] + Tyrosyl-Arginyl-Glutamate [extracellular] => h [cytosol] + Tyrosyl-Arginyl-Glutamate [cytosol]
